Pathway figure: Cmah deficiency may lead to age-related hearing loss by influencing miRNA-PPAR mediated signaling pathway
Paper: Cmah deficiency may lead to age-related hearing loss by influencing miRNA-PPAR mediated signaling pathway. Juhong Zhang, et al. PeerJ. 2019;7:e6856. PMC6526899, F3
Text mining of the figure suggests these Homo sapiens genes: NDUFA3, NDUFA1, NDUFB4, NDUFB2, NDUFA7, C6, NDUFS4, NDUFC2, NDUFB9, NDUFS8, NDUFA8, NDUFA5, NDUFV2, NDUFA9, UQCR11, NDUFB8, NDUFB5, COX6B1, COX7B, NDUFS2, NDUFC1, NDUFB3, ETFB, CYC1, NDUFS3, SDHD, CYCS, SDHB, SUCLG1, PMPCB, COX6C, UQCR10, CS, CCS

Caption: The green nodes represent downregulated genes.
